Organism: Homo sapiens
Source: TRRUST v2
Content: regulatory links found by sentence-based text mining and checked by hand

Repressed targets (1):
- MYH6 (myosin heavy chain 6): PMID 12933792

Transcription factor: ELK3 (ETS transcription factor ELK3)
